ESR2: innate immunity interactions
Curated in InnateDB. Organism: Homo sapiens.

- AR interacts with ESR2 (physical association; ESR2 dna). chromatin immunoprecipitation assay, epithelial cell, breast adenocarcinoma cell line, PMID 24552459